E3 ubiquitin ligase: Mib2 (mindbomb E3 ubiquitin protein ligase 2)
Species: Mus musculus
Database: UbiBrowser, known E3 ligase substrates
Description: E3 family: RING

Substrates (5):
- Dll4 (delta like canonical Notch ligand 4): PMID 22199232
- Dll1 (delta like canonical Notch ligand 1): PMID 22199232
- Gpx4 (glutathione peroxidase 4): Downregulated MIB2 enhanced GPX4 stability and reduced its ubiquitination; PMID 34121396
- Dll3 (delta like canonical Notch ligand 3): PMID 22199232
- Cyld (CYLD lysine 63 deubiquitinase): However, whether MIB2 is an E3 ubiquitin ligase that acts on CYLD is unknown; PMID 31366726
